SBML model, repository ICB-DCM/solverstudy: ratushny2

Compartments: univ (size 1) GO:0005623

Species
- P: initial 0; GO:0003675

Reactions
1. ___r1: (nothing) => P
   rate = ks * (k0 + (dspspkd / ka)^h) / (1 + (dspspkd / ka)^h)
2. ___r2: P => (nothing)
   rate = __RATE__ * P
   with __RATE__ = 0.1

Rules and equations
- dspspkd = Kd / 2 * (1 + 2 * dspksp / Kd - ((1 + 2 * dspksp / Kd)^2 - 4 * dspksp^2 / Kd^2)^0.5)
- dspksp = Ksp / 2 * (1 + (s + P * univ) / Ksp - ((1 + (s + P * univ) / Ksp)^2 - 4 * s * P * univ / Ksp^2)^0.5)

Parameters
Kd = 1e-05; Ksp = 0.001; h = 2; k0 = 0.1; ka = 40; ks = 10; ku = 0.1; s = 1000